Pathway: IMP biosynthesis via salvage pathway
Organism: Mycobacterium bovis (strain ATCC BAA-935 / AF2122/97)

Class: Purine metabolism

Member: GMP reductase, gene guaB1 (BQ2027_MB1874C), UniProt P65173, EC 1.7.1.7
  GMP + NADPH + 2 H(+) => IMP + NH4(+) + NADP(+) [RHEA:17185]
  Cofactors: a monovalent cation
  Evidence for the pathway: by sequence model

Sub-pathway: IMP from hypoxanthine
Step 1 of 1: Hypoxanthine-guanine phosphoribosyltransferase, gene hpt (BQ2027_MB3648C), UniProt P0A5T1, EC 2.4.2.8
  hypoxanthine + 5-phospho-alpha-D-ribose 1-diphosphate => IMP + diphosphate [RHEA:17973]
  guanine + 5-phospho-alpha-D-ribose 1-diphosphate => GMP + diphosphate [RHEA:25424]
  Cofactors: Mg(2+)
  Location: Cytoplasm
  Function: Purine salvage pathway enzyme that catalyzes the transfer of the ribosyl-5-phosphate group from 5-phospho-alpha-D-ribose 1-diphosphate (PRPP) to the N9 position of the 6-oxopurines hypoxanthine and guanine to form the corresponding ribonucleotides IMP (inosine 5'-monophosphate) and GMP (guanosine 5'-monophosphate), with the release of PPi.
  Evidence for the pathway: by similarity
